Regulated operon: yjoB
Organism: Bacillus subtilis 168
Source: DBTBS 4.1

Genes
Genes Synonyms Direction Genome position Function COG ID
yjoB
+ 1314453..1315724 COG0465O

Operon evidence: primer extension of downstream rapA gene
Reference: Mueller JP, et al. (1992)

Promoters

Binding factor Regulation Location Absolute position Binding seq.(cis-element) Experimental evidence
SigW Promoter -39:+4 1314385..1314427 TGGGATGAAACAAAATGCTATGTCAATCGTATATATAACGTTC Huang X, et al. (1999): S1
Cao M, et al. (2002): AR

Terminator

Terminator sequence Absolute position Position from stop codon Free energy [kcal/mol] Downstream of
AGAAAGCACGGGTGTTTGAAAAACCCGTGCTTTTTTGTTGCGGTT
     >>>>>>>>         <<<<<<<<
1315731..1315755
7..31
-16.7
yjoB
